RHEA:16373: pantothenate kinase (part 3 of 3)

Enzyme classification: EC 2.7.1.33, pantothenate kinase
Equation: (R)-pantothenate + ATP = (R)-4'-phosphopantothenate + ADP + H(+)
Left side:
- (R)-pantothenate: CHEBI:29032; formula C9H16NO5, charge -1; SMILES CC(C)(CO)[C@@H](O)C(=O)NCCC(=O)[O-]
- ATP [ATP(4−)]: CHEBI:30616; formula C10H12N5O13P3, charge -4; SMILES Nc1ncnc2c1ncn2[C@@H]1O[C@H](COP(=O)([O-])OP(=O)([O-])OP(=O)([O-])[O-])[C@@H](O)[C@H]1O
Right side:
- (R)-4'-phosphopantothenate [(R)-4'-phosphonatopantothenate(3−)]: CHEBI:10986; formula C9H15NO8P, charge -3; SMILES CC(C)(COP(=O)([O-])[O-])[C@@H](O)C(=O)NCCC(=O)[O-]
- ADP [ADP(3−)]: CHEBI:456216; formula C10H12N5O10P2, charge -3; SMILES Nc1ncnc2c1ncn2[C@@H]1O[C@H](COP(=O)([O-])OP(=O)([O-])[O-])[C@@H](O)[C@H]1O
- H(+) [hydron]: CHEBI:15378; formula H, charge 1; SMILES [H+]
Reaction SMILES (left to right): CC(C)(CO)[C@@H](O)C(=O)NCCC(=O)[O-].NC1=NC=NC2=C1N=CN2[C@@H]1O[C@H](COP(=O)([O-])OP(=O)([O-])OP(=O)([O-])[O-])[C@@H](O)[C@H]1O>>CC(C)(COP(=O)([O-])[O-])[C@@H](O)C(=O)NCCC(=O)[O-].NC1=NC=NC2=C1N=CN2[C@@H]1O[C@H](COP(=O)([O-])OP(=O)([O-])[O-])[C@@H](O)[C@H]1O.[H+]
Status: approved, chemically balanced.
Gene Ontology function: GO:0004594 pantothenate kinase activity
Cross-references: EcoCyc PANTOTHENATE-KIN-RXN; MetaCyc PANTOTHENATE-KIN-RXN; Reactome R-HSA-196857.4; Reactome R-HSA-199203.4; KEGG R03018

- Photorhabdus laumondii subsp. laumondii (strain DSM 15139 / CIP 105565 / TT01) (Photorhabdus luminescens subsp. laumondii): coaA, Pantothenate kinase (Q7MYE7; by sequence model)
- Polaromonas naphthalenivorans (strain CJ2): coaX, Type III pantothenate kinase (A1VT30; by sequence model)
- Polaromonas sp. (strain JS666 / ATCC BAA-500): coaX, Type III pantothenate kinase (Q124V5; by sequence model)
- Porphyromonas gingivalis (strain ATCC 33277 / DSM 20709 / CIP 103683 / JCM 12257 / NCTC 11834 / 2561): coaX, Type III pantothenate kinase (B2RKY9; by sequence model)
- Porphyromonas gingivalis (strain ATCC BAA-308 / W83): coaX, Type III pantothenate kinase (Q7MWY2; by sequence model)
- Pseudoalteromonas atlantica (strain T6c / ATCC BAA-1087): coaX, Type III pantothenate kinase (Q15NP1; by sequence model)
- Pseudoalteromonas translucida (strain TAC 125): coaX, Type III pantothenate kinase (Q3IJV0; by sequence model)
- Pseudomonas aeruginosa (strain LESB58): coaX, Type III pantothenate kinase (B7V628; by sequence model)
- Pseudomonas aeruginosa (strain UCBPP-PA14): coaX, Type III pantothenate kinase (Q02T96; by sequence model)
- Pseudomonas fluorescens (strain Pf0-1): coaX, Type III pantothenate kinase (Q3K5X2; by sequence model)
- Pseudomonas fluorescens (strain SBW25): coaX, Type III pantothenate kinase (C3K2Z1; by sequence model)
- Pseudomonas paraeruginosa (strain DSM 24068 / PA7) (Pseudomonas aeruginosa (strain PA7)): coaX, Type III pantothenate kinase (A6UZH2; by sequence model)
- Pseudomonas putida (strain ATCC 47054 / DSM 6125 / CFBP 8728 / NCIMB 11950 / KT2440): coaX, Type III pantothenate kinase (Q88QQ0; by sequence model)
- Pseudomonas putida (strain ATCC 700007 / DSM 6899 / JCM 31910 / BCRC 17059 / LMG 24140 / F1): coaX, Type III pantothenate kinase (A5VXN1; by sequence model)
- Pseudomonas putida (strain GB-1): coaX, Type III pantothenate kinase (B0KK51; by sequence model)
- Pseudomonas putida (strain W619): coaX, Type III pantothenate kinase (B1JE18; by sequence model)
- Pseudomonas savastanoi pv. phaseolicola (strain 1448A / Race 6) (Pseudomonas syringae pv. phaseolicola (strain 1448A / Race 6)): coaX, Type III pantothenate kinase (Q48D21; by sequence model)
- Pseudomonas syringae pv. syringae (strain B728a): coaX, Type III pantothenate kinase (Q4ZMM9; by sequence model)
- Pseudomonas syringae pv. tomato (strain ATCC BAA-871 / DC3000): coaX, Type III pantothenate kinase (Q889Y6; by sequence model)
- Psychrobacter arcticus (strain DSM 17307 / VKM B-2377 / 273-4): coaX, Type III pantothenate kinase (Q4FUX4; by sequence model)
- Psychrobacter cryohalolentis (strain ATCC BAA-1226 / DSM 17306 / VKM B-2378 / K5): coaX, Type III pantothenate kinase (Q1QDX4; by sequence model)
- Psychromonas ingrahamii (strain DSM 17664 / CCUG 51855 / 37): coaA, Pantothenate kinase (A1T0P0; by sequence model)
- Ralstonia nicotianae (strain ATCC BAA-1114 / GMI1000) (Ralstonia solanacearum): coaX, Type III pantothenate kinase (Q8Y2M4; by sequence model)
- Rhizobium etli (strain ATCC 51251 / DSM 11541 / JCM 21823 / NBRC 15573 / CFN 42): coaA, Pantothenate kinase (Q2KE63; by sequence model)
- Rhizobium etli (strain CIAT 652): coaA, Pantothenate kinase (B3PWH7; by sequence model)
- Rhizobium johnstonii (strain DSM 114642 / LMG 32736 / 3841) (Rhizobium leguminosarum bv. viciae): coaA, Pantothenate kinase (Q1MNG0; by sequence model)
- Rhizobium leguminosarum bv. trifolii (strain WSM2304): coaA, Pantothenate kinase (B5ZV89; by sequence model)
- Rhizobium meliloti (strain 1021) (Ensifer meliloti) (Sinorhizobium meliloti): coaA, Pantothenate kinase (Q92TB5; by sequence model)
- Rhizobium rhizogenes (strain K84 / ATCC BAA-868) (Agrobacterium radiobacter): coaA, Pantothenate kinase (B9JG63; by sequence model)
- Rhizorhabdus wittichii (strain DSM 6014 / CCUG 31198 / JCM 15750 / NBRC 105917 / EY 4224 / RW1) (Sphingomonas wittichii): coaX, Type III pantothenate kinase (A5VAN5; by sequence model)
- Rhodococcus erythropolis (strain PR4 / NBRC 100887): coaX, Type III pantothenate kinase (C0ZPL5; by sequence model); coaA, Pantothenate kinase (C1A2X7; by sequence model)
- Rhodococcus jostii (strain RHA1): coaA, Pantothenate kinase (Q0S4A2; by sequence model); coaX, Type III pantothenate kinase (Q0S8D3; by sequence model)
- Rhodococcus opacus (strain B4): coaA, Pantothenate kinase (C1AYH1; by sequence model); coaX, Type III pantothenate kinase (C1BA77; by sequence model)
- Rhodopirellula baltica (strain DSM 10527 / NCIMB 13988 / SH1): coaX, Type III pantothenate kinase (Q7UVH5; by sequence model)
- Rhodopseudomonas palustris (strain ATCC BAA-98 / CGA009): coaA, Pantothenate kinase (Q6ND01; by sequence model)
- Rhodopseudomonas palustris (strain BisA53): coaA, Pantothenate kinase (Q07UR1; by sequence model)
- Rhodopseudomonas palustris (strain BisB18): coaA, Pantothenate kinase (Q21CJ9; by sequence model)
- Rhodopseudomonas palustris (strain BisB5): coaA, Pantothenate kinase (Q13E42; by sequence model)
- Rhodopseudomonas palustris (strain HaA2): coaA, Pantothenate kinase (Q2J338; by sequence model)
- Rhodopseudomonas palustris (strain TIE-1): coaA, Pantothenate kinase (B3Q953; by sequence model)
- Rhodospirillum centenum (strain ATCC 51521 / SW): coaX, Type III pantothenate kinase (B6ISW6; by sequence model)
- Rhodospirillum rubrum (strain ATCC 11170 / ATH 1.1.1 / DSM 467 / LMG 4362 / NCIMB 8255 / S1): coaX, Type III pantothenate kinase (Q2RU25; by sequence model)
- Roseiflexus castenholzii (strain DSM 13941 / HLO8): coaX, Type III pantothenate kinase (A7NF27; by sequence model)
- Roseiflexus sp. (strain RS-1): coaX, Type III pantothenate kinase (A5UVB3; by sequence model)
- Roseobacter denitrificans (strain ATCC 33942 / OCh 114) (Erythrobacter sp. (strain OCh 114)) (Roseobacter denitrificans): coaX, Type III pantothenate kinase (Q163S6; by sequence model)
- Rubrobacter xylanophilus (strain DSM 9941 / JCM 11954 / NBRC 16129 / PRD-1): coaX, Type III pantothenate kinase (Q1AU02; by sequence model)
- Ruegeria pomeroyi (strain ATCC 700808 / DSM 15171 / DSS-3) (Silicibacter pomeroyi): coaX, Type III pantothenate kinase (Q5LPT8; by sequence model)
- Ruegeria sp. (strain TM1040) (Silicibacter sp.): coaX, Type III pantothenate kinase (Q1GIM1; by sequence model)
- Ruminiclostridium cellulolyticum (strain ATCC 35319 / DSM 5812 / JCM 6584 / H10) (Clostridium cellulolyticum): coaX, Type III pantothenate kinase (B8I4H0; by sequence model)
- Saccharophagus degradans (strain 2-40 / ATCC 43961 / DSM 17024): coaX, Type III pantothenate kinase (Q21MA1; by sequence model)
- Saccharopolyspora erythraea (strain ATCC 11635 / DSM 40517 / JCM 4748 / NBRC 13426 / NCIMB 8594 / NRRL 2338): coaX, Type III pantothenate kinase (A4F6T2; by sequence model)
- Salinibacter ruber (strain DSM 13855 / M31): coaX, Type III pantothenate kinase (Q2S560; by sequence model)
- Salinispora arenicola (strain CNS-205): coaX, Type III pantothenate kinase (A8M8E8; by sequence model)
- Salmonella agona (strain SL483): coaA, Pantothenate kinase (B5F0V8; by sequence model)
- Salmonella choleraesuis (strain SC-B67): coaA, Pantothenate kinase (Q57H79; by sequence model)
- Salmonella dublin (strain CT_02021853): coaA, Pantothenate kinase (B5FPY5; by sequence model)
- Salmonella enteritidis PT4 (strain P125109): coaA, Pantothenate kinase (B5QXR5; by sequence model)
- Salmonella gallinarum (strain 287/91 / NCTC 13346): coaA, Pantothenate kinase (B5RFK9; by sequence model)
- Salmonella heidelberg (strain SL476): coaA, Pantothenate kinase (B4TCR5; by sequence model)
- Salmonella newport (strain SL254): coaA, Pantothenate kinase (B4T0Y0; by sequence model)
- Salmonella paratyphi A (strain AKU_12601): coaA, Pantothenate kinase (B5BJP4; by sequence model)
- Salmonella paratyphi A (strain ATCC 9150 / SARB42): coaA, Pantothenate kinase (Q5PK80; by sequence model)
- Salmonella paratyphi B (strain ATCC BAA-1250 / SPB7): coaA, Pantothenate kinase (A9N0I2; by sequence model)
- Salmonella paratyphi C (strain RKS4594): coaA, Pantothenate kinase (C0Q2Q8; by sequence model)
- Salmonella schwarzengrund (strain CVM19633): coaA, Pantothenate kinase (B4TQI6; by sequence model)
- Salmonella typhi: coaA, Pantothenate kinase (Q8Z318; by sequence model)
- Salmonella typhimurium (strain LT2 / SGSC1412 / ATCC 700720): coaA, Pantothenate kinase (Q9L9K3)
- Schizosaccharomyces pombe (strain 972 / ATCC 24843) (Fission yeast): SPBC4B4.01c, Pantothenate kinase (O74962; by similarity)
- Serratia proteamaculans (strain 568): coaA, Pantothenate kinase (A8G8D9; by sequence model)
- Shewanella amazonensis (strain ATCC BAA-1098 / SB2B): coaA, Pantothenate kinase (A1S203; by sequence model)
- Shewanella baltica (strain OS155 / ATCC BAA-1091): coaA, Pantothenate kinase (A3DA75; by sequence model)
- Shewanella baltica (strain OS185): coaA, Pantothenate kinase (A6WHR3; by sequence model)
- Shewanella baltica (strain OS195): coaA, Pantothenate kinase (A9KW87; by sequence model)
- Shewanella baltica (strain OS223): coaA, Pantothenate kinase (B8EBM0; by sequence model)
- Shewanella denitrificans (strain OS217 / ATCC BAA-1090 / DSM 15013): coaA, Pantothenate kinase (Q12SX3; by sequence model)
- Shewanella frigidimarina (strain NCIMB 400): coaA, Pantothenate kinase (Q089R9; by sequence model)
- Shewanella halifaxensis (strain HAW-EB4): coaA, Pantothenate kinase (B0TM27; by sequence model)
- Shewanella loihica (strain ATCC BAA-1088 / PV-4): coaA, Pantothenate kinase (A3Q967; by sequence model)
- Shewanella oneidensis (strain ATCC 700550 / JCM 31522 / CIP 106686 / LMG 19005 / NCIMB 14063 / MR-1): coaA, Pantothenate kinase (Q8EK83; by sequence model)
- Shewanella pealeana (strain ATCC 700345 / ANG-SQ1): coaA, Pantothenate kinase (A8GYW1; by sequence model)
- Shewanella piezotolerans (strain WP3 / JCM 13877): coaA, Pantothenate kinase (B8CNB7; by sequence model)
- Shewanella putrefaciens (strain CN-32 / ATCC BAA-453): coaA, Pantothenate kinase (A4YBZ8; by sequence model)
- Shewanella sediminis (strain HAW-EB3): coaA, Pantothenate kinase (A8G1G2; by sequence model)
- Shewanella sp. (strain ANA-3): coaA, Pantothenate kinase (A0KRK9; by sequence model)
- Shewanella sp. (strain MR-4): coaA, Pantothenate kinase (Q0HNV3; by sequence model)
- Shewanella sp. (strain MR-7): coaA, Pantothenate kinase (Q0I0C1; by sequence model)
- Shewanella sp. (strain W3-18-1): coaA, Pantothenate kinase (A1RE99; by sequence model)
- Shewanella woodyi (strain ATCC 51908 / MS32): coaA, Pantothenate kinase (B1KMZ8; by sequence model)
- Shigella boydii serotype 18 (strain CDC 3083-94 / BS512): coaA, Pantothenate kinase (B2TWG4; by sequence model)
- Shigella boydii serotype 4 (strain Sb227): coaA, Pantothenate kinase (Q31U19; by sequence model)
- Shigella dysenteriae serotype 1 (strain Sd197): coaA, Pantothenate kinase (Q32AF0; by sequence model)
- Shigella flexneri: coaA, Pantothenate kinase (Q83PC5; by sequence model)
- Shigella sonnei (strain Ss046): coaA, Pantothenate kinase (Q3YV06; by sequence model)
- Shouchella clausii (strain KSM-K16) (Alkalihalobacillus clausii): coaA, Pantothenate kinase (Q5WEY6; by sequence model); coaX, Type III pantothenate kinase (Q5WLV5; by sequence model)
- Sinorhizobium fredii (strain NBRC 101917 / NGR234): coaA, Pantothenate kinase (C3MBB9; by sequence model)
- Sinorhizobium medicae (strain WSM419) (Ensifer medicae): coaA, Pantothenate kinase (A6UEK1; by sequence model)
- Sodalis glossinidius (strain morsitans): coaA, Pantothenate kinase (Q2NWS4; by sequence model)
- Solibacter usitatus (strain Ellin6076): coaX, Type III pantothenate kinase (Q01PF4; by sequence model)
- Sorangium cellulosum (strain So ce56) (Polyangium cellulosum (strain So ce56)): coaA, Pantothenate kinase (A9FRP1; by sequence model)
- Sphingopyxis alaskensis (strain DSM 13593 / LMG 18877 / RB2256) (Sphingomonas alaskensis): coaX, Type III pantothenate kinase (Q1GTL4; by sequence model)
- Staphylococcus aureus (strain COL): coaW, Type II pantothenate kinase (Q5HE70; by sequence model)
- Staphylococcus aureus (strain MRSA252): coaW, Type II pantothenate kinase (Q6GEU5; by sequence model)
- Staphylococcus aureus (strain MSSA476): coaW, Type II pantothenate kinase (Q6G7I0)
- Staphylococcus aureus (strain MW2): coaW, Type II pantothenate kinase (Q8NVG0; by sequence model)
- Staphylococcus aureus (strain Mu50 / ATCC 700699): coaW, Type II pantothenate kinase (Q99SC8; by sequence model)
- Staphylococcus aureus (strain N315): coaW, Type II pantothenate kinase (Q7A4D4; by sequence model)
- Staphylococcus aureus (strain NCTC 8325 / PS 47): coaW, Type II pantothenate kinase (Q2FWC7)
- Staphylococcus aureus (strain USA300): coaW, Type II pantothenate kinase (Q2FEZ8; by sequence model)
- Staphylococcus aureus (strain bovine RF122 / ET3-1): coaW, Type II pantothenate kinase (Q2YUM3; by sequence model)
- Staphylococcus epidermidis (strain ATCC 12228 / FDA PCI 1200): coaW, Type II pantothenate kinase (Q8CRM3; by sequence model)
- Staphylococcus epidermidis (strain ATCC 35984 / DSM 28319 / BCRC 17069 / CCUG 31568 / BM 3577 / RP62A): coaW, Type II pantothenate kinase (Q5HM92; by sequence model)
- Staphylococcus haemolyticus (strain JCSC1435): coaW, Type II pantothenate kinase (Q4L811; by sequence model)
- Staphylococcus saprophyticus subsp. saprophyticus (strain ATCC 15305 / DSM 20229 / NCIMB 8711 / NCTC 7292 / S-41): coaW, Type II pantothenate kinase (Q49Z76; by sequence model)
- Stenotrophomonas maltophilia (strain K279a): coaX, Type III pantothenate kinase (B2FIV8; by sequence model)
- Stenotrophomonas maltophilia (strain R551-3): coaX, Type III pantothenate kinase (B4ST96; by sequence model)
- Streptococcus agalactiae serotype III (strain NEM316): coaA, Pantothenate kinase (P63812; by sequence model)
- Streptococcus agalactiae serotype Ia (strain ATCC 27591 / A909 / CDC SS700): coaA, Pantothenate kinase (Q3K1D6; by sequence model)
- Streptococcus agalactiae serotype V (strain ATCC BAA-611 / 2603 V/R): coaA, Pantothenate kinase (P63813; by sequence model)
- Streptococcus equi subsp. equi (strain 4047): coaA, Pantothenate kinase (C0M9A7; by sequence model)
- Streptococcus equi subsp. zooepidemicus (strain H70): coaA, Pantothenate kinase (C0MG55; by sequence model)
- Streptococcus equi subsp. zooepidemicus (strain MGCS10565): coaA, Pantothenate kinase (B4U2S2; by sequence model)
- Streptococcus gordonii (strain Challis / ATCC 35105 / BCRC 15272 / CH1 / DL1 / V288): coaA, Pantothenate kinase (A8AX56; by sequence model)
- Streptococcus mutans serotype c (strain ATCC 700610 / UA159): coaA, Pantothenate kinase (Q8DU31; by sequence model)
- Streptococcus pneumoniae (strain 70585): coaA, Pantothenate kinase (C1C6H3; by sequence model)
- Streptococcus pneumoniae (strain ATCC 700669 / Spain 23F-1): coaA, Pantothenate kinase (B8ZNP1; by sequence model)
- Streptococcus pneumoniae (strain ATCC BAA-255 / R6): coaA, Pantothenate kinase (Q8DQC7; by sequence model)
- Streptococcus pneumoniae (strain Hungary19A-6): coaA, Pantothenate kinase (B1IB08; by sequence model)
- Streptococcus pneumoniae (strain JJA): coaA, Pantothenate kinase (C1CDI6; by sequence model)
- Streptococcus pneumoniae (strain P1031): coaA, Pantothenate kinase (C1CJS8; by sequence model)
- Streptococcus pneumoniae (strain Taiwan19F-14): coaA, Pantothenate kinase (C1CS52; by sequence model)
- Streptococcus pneumoniae serotype 19F (strain G54): coaA, Pantothenate kinase (B5E3L1; by sequence model)
- Streptococcus pneumoniae serotype 2 (strain D39 / NCTC 7466): coaA, Pantothenate kinase (Q04L73; by sequence model)
- Streptococcus pneumoniae serotype 4 (strain ATCC BAA-334 / TIGR4): coaA, Pantothenate kinase (Q97RH6)
- Streptococcus pyogenes serotype M1: coaA, Pantothenate kinase (Q99ZH1)
- Streptococcus pyogenes serotype M12 (strain MGAS2096): coaA, Pantothenate kinase (Q1JBK2; by sequence model)
- Streptococcus pyogenes serotype M12 (strain MGAS9429): coaA, Pantothenate kinase (Q1JLI4; by sequence model)
- Streptococcus pyogenes serotype M18 (strain MGAS8232): coaA, Pantothenate kinase (Q8P0V9)
- Streptococcus pyogenes serotype M2 (strain MGAS10270): coaA, Pantothenate kinase (Q1JGM0; by sequence model)
- Streptococcus pyogenes serotype M28 (strain MGAS6180): coaA, Pantothenate kinase (Q48TD0; by sequence model)
- Streptococcus pyogenes serotype M3 (strain ATCC BAA-595 / MGAS315): coaA, Pantothenate kinase (P0DA40)
- Streptococcus pyogenes serotype M3 (strain SSI-1): coaA, Pantothenate kinase (P0DA41)
- Streptococcus pyogenes serotype M4 (strain MGAS10750): coaA, Pantothenate kinase (Q1J6D9; by sequence model)
- Streptococcus pyogenes serotype M49 (strain NZ131): coaA, Pantothenate kinase (B5XLR5; by sequence model)
- Streptococcus pyogenes serotype M5 (strain Manfredo): coaA, Pantothenate kinase (A2REA6; by sequence model)
- Streptococcus pyogenes serotype M6 (strain ATCC BAA-946 / MGAS10394): coaA, Pantothenate kinase (Q5XBZ4; by sequence model)
- Streptococcus sanguinis (strain SK36): coaA, Pantothenate kinase (A3CMP3; by sequence model)
- Streptococcus suis (strain 05ZYH33): coaA, Pantothenate kinase (A4VVB5; by sequence model)
- Streptococcus suis (strain 98HAH33): coaA, Pantothenate kinase (A4W1L8; by sequence model)
- Streptococcus thermophilus (strain ATCC BAA-250 / LMG 18311): coaA, Pantothenate kinase (Q5M4T8; by sequence model)
- Streptococcus thermophilus (strain ATCC BAA-491 / LMD-9): coaA, Pantothenate kinase (Q03L30; by sequence model)
- Streptococcus thermophilus (strain CNRZ 1066): coaA, Pantothenate kinase (Q5M079; by sequence model)
- Streptomyces avermitilis (strain ATCC 31267 / DSM 46492 / JCM 5070 / NBRC 14893 / NCIMB 12804 / NRRL 8165 / MA-4680): coaA, Pantothenate kinase (Q82DL5; by sequence model); coaX, Type III pantothenate kinase (Q82EC5; by sequence model)
- Streptomyces coelicolor (strain ATCC BAA-471 / A3(2) / M145): coaA, Pantothenate kinase (O86779); coaX, Type III pantothenate kinase (Q9X8N6; by sequence model)
- Streptomyces griseus subsp. griseus (strain JCM 4626 / CBS 651.72 / NBRC 13350 / KCC S-0626 / ISP 5235): coaX, Type III pantothenate kinase (B1VSI6; by sequence model)
- Sulfurihydrogenibium sp. (strain YO3AOP1): coaX, Type III pantothenate kinase (B2V5N9; by sequence model)
- Sulfurimonas denitrificans (strain ATCC 33889 / DSM 1251) (Thiomicrospira denitrificans (strain ATCC 33889 / DSM 1251)): coaX, Type III pantothenate kinase (Q30S65; by sequence model)
- Symbiobacterium thermophilum (strain DSM 24528 / JCM 14929 / IAM 14863 / T): coaX2, Type III pantothenate kinase 2 (Q67JI4; by sequence model); coaX1, Type III pantothenate kinase 1 (Q67JI5; by sequence model)
- Synechococcus elongatus (strain ATCC 33912 / PCC 7942 / FACHB-805) (Anacystis nidulans R2): coaX, Type III pantothenate kinase (Q31M81; by sequence model)
- Synechococcus sp. (strain ATCC 27144 / PCC 6301 / SAUG 1402/1) (Anacystis nidulans): coaX, Type III pantothenate kinase (Q5MZP5; by sequence model)
- Synechococcus sp. (strain JA-2-3B'a(2-13)) (Cyanobacteria bacterium Yellowstone B-Prime): coaX, Type III pantothenate kinase (Q2JLD5; by sequence model)
- Synechococcus sp. (strain JA-3-3Ab) (Cyanobacteria bacterium Yellowstone A-Prime): coaX, Type III pantothenate kinase (Q2JXC9; by sequence model)
- Synechocystis sp. (strain ATCC 27184 / PCC 6803 / Kazusa): coaX, Type III pantothenate kinase (P74045; by sequence model)
- Syntrophobacter fumaroxidans (strain DSM 10017 / MPOB): coaX, Type III pantothenate kinase (A0LFP6; by sequence model)
- Syntrophomonas wolfei subsp. wolfei (strain DSM 2245B / Goettingen): coaX, Type III pantothenate kinase (Q0B0N9; by sequence model)
- Syntrophotalea carbinolica (strain DSM 2380 / NBRC 103641 / GraBd1) (Pelobacter carbinolicus): coaX, Type III pantothenate kinase (Q3A346; by sequence model)
- Syntrophus aciditrophicus (strain SB): coaX, Type III pantothenate kinase (Q2LUQ6; by sequence model)
- Teredinibacter turnerae (strain ATCC 39867 / T7901): coaX, Type III pantothenate kinase (C5BPP8; by sequence model)
- Thermoanaerobacter pseudethanolicus (strain ATCC 33223 / 39E) (Clostridium thermohydrosulfuricum): coaX, Type III pantothenate kinase (B0KC42; by sequence model)
- Thermoanaerobacter sp. (strain X514): coaX, Type III pantothenate kinase (B0K5B1; by sequence model)
- Thermobifida fusca (strain YX): coaX, Type III pantothenate kinase (Q47KV7; by sequence model); coaA, Pantothenate kinase (Q47LM9; by sequence model)
- Thermomicrobium roseum (strain ATCC 27502 / DSM 5159 / P-2): coaX, Type III pantothenate kinase (B9L0J2; by sequence model)
- Thermosipho africanus (strain TCF52B): coaX, Type III pantothenate kinase (B7ID76; by sequence model)
- Thermosipho melanesiensis (strain DSM 12029 / CIP 104789 / BI429): coaX, Type III pantothenate kinase (A6LMR3; by sequence model)
- Thermosynechococcus vestitus (strain NIES-2133 / IAM M-273 / BP-1): coaX, Type III pantothenate kinase (Q8DJS3; by sequence model)
- Thermotoga maritima (strain ATCC 43589 / DSM 3109 / JCM 10099 / NBRC 100826 / MSB8): coaX, Type III pantothenate kinase (Q9WZY5)
- Thermotoga sp. (strain RQ2): coaX, Type III pantothenate kinase (B1LCE8; by sequence model)
- Thermus thermophilus (strain ATCC 27634 / DSM 579 / HB8): coaX, Type III pantothenate kinase (Q5SIJ5; by sequence model)
- Thermus thermophilus (strain ATCC BAA-163 / DSM 7039 / HB27): coaX, Type III pantothenate kinase (Q72IX3; by sequence model)
- Thiobacillus denitrificans (strain ATCC 25259 / T1): coaX, Type III pantothenate kinase (Q3SLJ6; by sequence model)
- Treponema pallidum (strain DSM 117211 / Nichols): coaX, Type III pantothenate kinase (O83446; by sequence model)
- Treponema pallidum subsp. pallidum (strain SS14): coaX, Type III pantothenate kinase (B2S328; by sequence model)
- Trichlorobacter lovleyi (strain ATCC BAA-1151 / DSM 17278 / SZ) (Geobacter lovleyi): coaX, Type III pantothenate kinase (B3E7Q7; by sequence model)
- Trichormus variabilis (strain ATCC 29413 / PCC 7937) (Anabaena variabilis): coaX, Type III pantothenate kinase (Q3MC63; by sequence model)
- Verminephrobacter eiseniae (strain EF01-2): coaX, Type III pantothenate kinase (A1WJV9; by sequence model)
- Vibrio cholerae serotype O1 (strain ATCC 39315 / El Tor Inaba N16961): coaA, Pantothenate kinase (Q9KV38)
- Vibrio vulnificus (strain CMCP6): coaA, Pantothenate kinase (Q8DD30; by sequence model)
- Vibrio vulnificus (strain YJ016): coaA, Pantothenate kinase (Q7MGQ9; by sequence model)
- Wolinella succinogenes (strain ATCC 29543 / DSM 1740 / CCUG 13145 / JCM 31913 / LMG 7466 / NCTC 11488 / FDC 602W) (Vibrio succinogenes): coaX, Type III pantothenate kinase (Q7MS38; by sequence model)
- Xanthobacter versatilis: coaA, Pantothenate kinase (A7IHN7; by sequence model)
- Xanthomonas campestris pv. campestris (strain 8004): coaX, Type III pantothenate kinase (Q4UPF9; by sequence model)
- Xanthomonas campestris pv. campestris (strain ATCC 33913 / DSM 3586 / NCPPB 528 / LMG 568 / P 25): coaX, Type III pantothenate kinase (Q8P3Y1; by sequence model)
- Xanthomonas campestris pv. campestris (strain B100): coaX, Type III pantothenate kinase (B0RXV6; by sequence model)
- Xanthomonas citri pv. citri (strain 306): coaX, Type III pantothenate kinase (Q8PFG5; by sequence model)
- Xanthomonas euvesicatoria pv. vesicatoria (strain 85-10) (Xanthomonas campestris pv. vesicatoria): coaX, Type III pantothenate kinase (Q3BN23; by sequence model)
- Xanthomonas oryzae pv. oryzae (strain KACC10331 / KXO85): coaX, Type III pantothenate kinase (Q5H5T7; by sequence model)
- Xanthomonas oryzae pv. oryzae (strain MAFF 311018): coaX, Type III pantothenate kinase (Q2P8I1; by sequence model)
- Xanthomonas oryzae pv. oryzae (strain PXO99A): coaX, Type III pantothenate kinase (B2SS98; by sequence model)
- Xylella fastidiosa (strain 9a5c): coaX, Type III pantothenate kinase (Q9PCI4; by sequence model)
- Xylella fastidiosa (strain M23): coaX, Type III pantothenate kinase (B2I5C0; by sequence model)
- Xylella fastidiosa (strain Temecula1 / ATCC 700964): coaX, Type III pantothenate kinase (Q87CJ5; by sequence model)
- Yersinia enterocolitica serotype O:8 / biotype 1B (strain NCTC 13174 / 8081): coaA, Pantothenate kinase (A1JIH1; by sequence model)
- Yersinia pestis: coaA, Pantothenate kinase (Q8ZAN6; by sequence model)
- Yersinia pestis (strain Pestoides F): coaA, Pantothenate kinase (A4TR20; by sequence model)
- Yersinia pestis bv. Antiqua (strain Angola): coaA, Pantothenate kinase (A9R361; by sequence model)
- Yersinia pestis bv. Antiqua (strain Antiqua): coaA, Pantothenate kinase (Q1C2D3; by sequence model)
- Yersinia pestis bv. Antiqua (strain Nepal516): coaA, Pantothenate kinase (Q1CN90; by sequence model)
- Yersinia pseudotuberculosis serotype I (strain IP32953): coaA, Pantothenate kinase (Q66FR1; by sequence model)
- Yersinia pseudotuberculosis serotype IB (strain PB1/+): coaA, Pantothenate kinase (B2K103; by sequence model)
- Yersinia pseudotuberculosis serotype O:1b (strain IP 31758): coaA, Pantothenate kinase (A7FNJ3; by sequence model)
- Yersinia pseudotuberculosis serotype O:3 (strain YPIII): coaA, Pantothenate kinase (B1JJI8; by sequence model)
- Zymomonas mobilis subsp. mobilis (strain ATCC 31821 / ZM4 / CP4): coaX, Type III pantothenate kinase (Q5NLB9; by sequence model)

Literature: PMID:30927326, PMID:13630913, PMID:16905099, PMID:16897480, PMID:4337331, PMID:13269369
